Pathway: L-lysine biosynthesis via DAP pathway
Organism: Klebsiella variicola (strain 342) (Klebsiella pneumoniae)

Class: Amino-acid biosynthesis

Sub-pathway: (S)-tetrahydrodipicolinate from L-aspartate
Step 4 of 4: 4-hydroxy-tetrahydrodipicolinate reductase, gene dapB (KPK_4710), UniProt B5Y210, EC 1.17.1.8
  (S)-2,3,4,5-tetrahydrodipicolinate + NAD(+) + H2O = (2S,4S)-4-hydroxy-2,3,4,5-tetrahydrodipicolinate + NADH + H(+) [RHEA:35323]
  (S)-2,3,4,5-tetrahydrodipicolinate + NADP(+) + H2O = (2S,4S)-4-hydroxy-2,3,4,5-tetrahydrodipicolinate + NADPH + H(+) [RHEA:35331]
  Location: Cytoplasm
  Evidence for the pathway: by sequence model

Sub-pathway: LL-2,6-diaminopimelate from (S)-tetrahydrodipicolinate (succinylase route)
Step 1 of 3: 2,3,4,5-tetrahydropyridine-2,6-dicarboxylate N-succinyltransferase, gene dapD (KPK_4554), UniProt B5Y1K5, EC 2.3.1.117
  (S)-2,3,4,5-tetrahydrodipicolinate + succinyl-CoA + H2O = (S)-2-succinylamino-6-oxoheptanedioate + CoA [RHEA:17325]
  Location: Cytoplasm
  Evidence for the pathway: by sequence model
Step 3 of 3: Succinyl-diaminopimelate desuccinylase, gene dapE (KPK_1331), UniProt B5XVN4, EC 3.5.1.18
  N-succinyl-(2S,6S)-2,6-diaminopimelate + H2O = (2S,6S)-2,6-diaminopimelate + succinate [RHEA:22608]
  Cofactors: Zn(2+), Co(2+)
  Evidence for the pathway: by sequence model
